Controlling Hair Follicle Signaling Pathways through Polyubiquitination
Controlling Hair Follicle Signaling Pathways through Polyubiquitination. Erik G. Huntzicker, et al. J Invest Dermatol. ;128(5):1081-1087. PMC2724002, F2

Three Gli proteins transduce the hedgehog signal. In the absence of hedgehog, the pathway repressor Gli3 is produced after ubiquitination and cleavage by the proteasome. This process requires protein kinase A, GSK3β, Casein kinase Iε, and the E3 ligase β-TrCP. Gli2 is also acted upon by β-TrCP and the same set of kinases, but is fully degraded rather than cleaved by the proteasome. Both the formation of the Gli3 repressor and the destruction of Gli2 are inhibited by Shh. Transcriptional activators Gli1 and Gli2 are degraded by a separate pathway that is also mediated by β-TrCP. At this time, it is unclear whether this destruction process is reversed by hedgehog addition. Several studies have also identified other E3 ligases, such as Speckle type Poz Protein, and degrons have whose function is still unclear. These studies have suggested a possible independent nuclear role for the proteasome in controlling Gli activator and repressor levels.

Automatic matches of the figure's words to Homo sapiens gene names (unchecked): SHH, GLI1, GLI2, GLI3
